References for The Zinc (Zn2+)-Iron (Fe2+) Permease (ZIP) Family (TC 2.A.5)

Breitwieser, W., C. Price, and T. Schuster. (1993). Identification of a gene encoding a novel zinc finger protein in Saccharomyces cerevisiae. Yeast 9: 551-556.
Cousins, R.J., J.P. Liuzzi, and L.A. Lichten. (2006). Mammalian zinc transport, trafficking, and signals. J. Biol. Chem. 281: 24085-24089.
Dufner-Beattie J., S.J. Langmade, F. Wang, D. Eide, G.K. Andrews. (2003). Structure, function, and regulation of a subfamily of mouse zinc transporter genes. J. Biol. Chem. 278: 50142-50150.
Dufner-Beattie, J., F. Wang, Y.M. Kuo, J. Gitschier, D. Eide, and G.K. Andrews. (2003). The Acrodermatitis enteropathica gene ZIP4 encodes a tissue-specific, zinc-regulated zinc transporter in mice. J. Biol Chem. 278: 33474-33481.
Eide, D. and M.L. Guerinot. (1997). Metal ion uptake in eukaryotes. ASM News 63: 199-205.
Eide, D., M. Broderius, J. Fett, and M.L. Guerinot. (1996). A novel iron-regulated metal transporter from plants identified by functional expression in yeast. Proc. Natl. Acad. Sci. USA 93: 5624-5628.
Eng, B.H., M.L. Guerinot, D. Eide, and M.H. Saier, Jr. (1998). Sequence analyses and phylogenetic characterization of the ZIP family of metal ion transport proteins. J. Membr. Biol. 166: 1-7.
Fukada, T., N. Civic, T. Furuichi, S. Shimoda, K. Mishima, H. Higashiyama, Y. Idaira, Y. Asada, H. Kitamura, S. Yamasaki, S. Hojyo, M. Nakayama, O. Ohara, H. Koseki, H.G. Dos Santos, L. Bonafe, R. Ha-Vinh, A. Zankl, S. Unger, M.E. Kraenzlin, J.S. Beckmann, I. Saito, C. Rivolta, S. Ikegawa, A. Superti-Furga, and T. Hirano. (2008). The zinc transporter SLC39A13/ZIP13 is required for connective tissue development; its involvement in BMP/TGF-beta signaling pathways. PLoS One 3: e3642.
Gaither, L.A. and D.J. Eide. (2000). Functional expression of the human hZIP2 zinc transporter. J. Biol. Chem. 275: 5560-5564.
Gaither, L.A. and D.J. Eide. (2001). The human ZIP1 transporter mediates zinc uptake in human K562 erythroleukemia cells. J. Biol. Chem. 276: 22258-22264.
Grass, G., S. Franke, N. Taudte, D.H. Nies, L.M. Kucharski, M.E. Maguire, and C. Rensing. (2005). The metal permease ZupT from Escherichia coli is a transporter with a broad substrate spectrum. J. Bacteriol. 187: 1604-1611.
Grotz, N., T. Fox, E. Connolly, W. Park, M.L. Guerinot, and D. Eide. (1998). Identification of a family of zinc transporter genes from Arabidopsis that respond to zinc deficiency. Proc. Natl. Acad. Sci. USA 95: 7220-7224.
Grover, A., and Sharma R. (2006). Identification and Characterization of a Major Zn(II) Resistance Determinant of Mycobacterium smegmatis. J. Bact. 188: 7026-7032.
Huang, L., C.P. Kirschke, Y. Zhang, and Y.Y. Yu. (2005). The ZIP7 gene (Slc39a7) encodes a zinc transporter involved in zinc homeostasis of the Golgi apparatus. J. Biol. Chem. 280: 15456-15463.
Huynh, C. and N.W. Andrews. (2008). Iron acquisition within host cells and the pathogenicity of Leishmania. Cell Microbiol 10: 293-300.
Kagara, N., N. Tanaka, S. Noguchi, and T. Hirano. (2007). Zinc and its transporter ZIP10 are involved in invasive behavior of breast cancer cells. Cancer Sci. 98: 692-697.
Korshunova, Y.O., D. Eide, W.G. Clark, M.L. Guerinot, and H.B. Pakrasi. (1999). The IRT1 protein from Arabidopsis thaliana is a metal transporter with a broad substrate range. Plant Mol. Biol. 40: 37-44.
Kumanovics, A., K.E. Poruk, K.A. Osborn, D.M. Ward, and J. Kaplan. (2006). YKE4 (YIL023C) encodes a bidirectional zinc transporter in the endoplasmic reticulum of Saccharomyces cerevisiae. J. Biol. Chem. 281: 22566-22574.
Lasswell, J., L.E. Rogg, D.C. Nelson, C. Rongey, and B. Bartel. (2000). Cloning and characterization of IAR1, a gene required for auxin conjugate sensitivity in Arabidopsis. Plant Cell 12: 2395-2408.
Lin, S.J. and V.C. Culotta. (1996). Suppression of oxidative damage by Saccharomyces cerevisiae ATX2, which encodes a manganese-trafficking protein that localizes to Golgi-like vesicles. Mol. Cell. Biol. 16: 6303-6312.
Liu, Z., H. Li, M. Soleimani, K. Girijashanker, J.M. Reed, L. He, T.P. Dalton, and D.W. Nebert. (2008). Cd2+ versus Zn2+ uptake by the ZIP8 HCO3--dependent symporter: kinetics, electrogenicity and trafficking. Biochem. Biophys. Res. Commun. 365: 814-820.
Radisky, D. and J. Kaplan. (1999). Regulation of transition metal transport across the yeast plasma membrane. J. Biol. Chem. 274: 4481-4484.
Schaaf, G., A. Honsbein, A.R. Meda, S. Kirchner, D. Wipf, and N. von Wiren. (2006). AtIREG2 encodes a tonoplast transport protein involved in iron-dependent nickel detoxification in Arabidopsis thaliana roots. J. Biol. Chem. 281: 25532-25540.
Taudte, N. and G. Grass. (2010). Point mutations change specificity and kinetics of metal uptake by ZupT from Escherichia coli. Biometals. [Epub: Ahead of Print]
Taylor, K.M. and R.I. Nicholson. (2003). The LZT proteins: the LIV-1 subfamily of zinc transporters. Biochim. Biophys. Acta 1611: 16-30.
Yamashita, S., C. Miyagi, T. Fukada, N. Kagara, Y.-S. Che, and T. Hirano. (2004). Zinc transporter LIVI controls epithelial-mesenchymal transition in zebrafish gastrula organizer. Nature 429: 298-302.
Zhao, H. and D. Eide. (1996). The ZRT2 gene encodes the low affinity zinc transporter in Saccharomyces cerevisiae. J. Biol. Chem. 271: 23203-23210.